Pathway: 3,4-dihydroxybenzoate biosynthesis
Organism: Aspergillus terreus (strain NIH 2624 / FGSC A1156)

Class: Aromatic compound metabolism

Sub-pathway: 3,4-dihydroxybenzoate from 3-dehydroquinate
Step 1 of 2: Catabolic 3-dehydroquinase 1, gene qutE1, UniProt Q0D131, EC 4.2.1.10
  3-dehydroquinate = 3-dehydroshikimate + H2O [RHEA:21096]
  Evidence for the pathway: by sequence model
Step 1 of 2: Catabolic 3-dehydroquinase 2, gene qutE2, UniProt P0CI63, EC 4.2.1.10
  3-dehydroquinate = 3-dehydroshikimate + H2O [RHEA:21096]
  Evidence for the pathway: by sequence model
